Spnb2: innate immunity interactions
Curated in InnateDB. Organism: Mus musculus.

- Eed interacts with Spnb2 (physical association). coimmunoprecipitation, stem cell, embryo, PMID 24457600; affinity chromatography technology, PMID 24457600
- Spnb2 interacts with Tal1 (physical association; Spnb2 dna). chromatin immunoprecipitation assay, hematopoietic progenitor cell, hematopoietic cell line, PMID 19346495
- Spnb2 physically interacts with Stat3 (physical interaction; Spnb2 dna). chromatin immunoprecipitation assays, fibroblast, embryonic fibroblast cell line, PMID 18065416